Organism: Staphylococcus haemolyticus JCSC1435
Source: RegPrecise 3
Regulator type: RNA regulatory element
Size: 4 genes in 1 operons
Method: comparative genomics reconstruction; positions are relative to the first gene's start codon

Regulated operons:
Operon xpt-pbuX-guaB-guaA
  Element: TCGTTAAATAATTTA... at -361 (score 74.3)
  xpt (SH2585): Xanthine phosphoribosyltransferase (EC 2.4.2.22)
  pbuX (SH2584): Xanthine permease
  guaB (SH2583): Inosine-5'-monophosphate dehydrogenase (EC 1.1.1.205)
  guaA (SH2582): GMP synthase [glutamine-hydrolyzing] (EC 6.3.5.2)

Regulon: Purine regulon
Biological process: Purine metabolism
Effector: Adenine; Guanine
Regulator family: RF00167
Regulog: Purine - Staphylococcaceae
